Organism: Mus musculus

Ligands in cell-cell communication lists:
A0A0R4IZW4: listed by OmniPath ligrecextra; PMID 11854294
A0A0R4J0X5: listed by OmniPath ligrecextra; stimulation; PMID 8626456, 15131125
A0A0R4J1N3: listed by OmniPath ligrecextra; PMID 27400128
A2m (Alpha-2-macroglobulin-P): listed by OmniPath ligrecextra; stimulation; PMID 10652313, 1702392, 19026743, 12194978
Apoa1 (Apolipoprotein A-I): listed by OmniPath ligrecextra; PMID 32196115
Apoa2 (Apolipoprotein A-II): listed by OmniPath ligrecextra; PMID 32196115
Apoa4 (Apolipoprotein A-IV): listed by OmniPath ligrecextra; PMID 32196115
Apob (Apolipoprotein B-100): listed by OmniPath ligrecextra; PMID 32196115
Apoc2 (Apolipoprotein C-II): listed by OmniPath ligrecextra; PMID 32196115
Apoe (Apolipoprotein E): listed by OmniPath ligrecextra; PMID 11421580, 2779654, 22622580, 20030366, 19026743, 15182176, 31677479
App (Amyloid-beta precursor protein): listed by OmniPath ligrecextra; PMID 12212791, 7543026
C3 (Complement C3): listed by OmniPath ligrecextra; stimulation; PMID 10608878
C4bpa (C4b-binding protein): listed by OmniPath ligrecextra; PMID 11705989
Calr (Calreticulin): listed by OmniPath ligrecextra; PMID 14980518, 12821648, 11560994, 16239148
Ccn2 (CCN family member 2): listed by OmniPath ligrecextra; PMID 14585398
E9PZ16: listed by OmniPath ligrecextra; PMID 7526899
F8 (Coagulation factor VIII): listed by OmniPath ligrecextra; stimulation; PMID 11560943, 12522143
F9 (Coagulation factor IX): listed by OmniPath ligrecextra; stimulation; PMID 11560943, 12522212
Fcn2 (Ficolin-2): listed by OmniPath ligrecextra; PMID 21054788
G5E899: listed by OmniPath ligrecextra; stimulation; PMID 15001579, 16713569, 10896774
Gpc3 (Glypican-3): listed by OmniPath ligrecextra; PMID 32196115
Hpx (Hemopexin): listed by OmniPath ligrecextra; PMID 31078524, 15947085
Hsp90aa1 (Heat shock protein HSP 90-alpha): listed by OmniPath ligrecextra; PMID 11290339
Hsp90b1 (Endoplasmin): listed by OmniPath ligrecextra; stimulation; PMID 11248808, 11861214, 11290339
Lipc (Hepatic triacylglycerol lipase): listed by OmniPath ligrecextra; PMID 7721852, 9716487
Lpl (Lipoprotein lipase): listed by OmniPath ligrecextra; PMID 1281473, 7510694, 7989348
Lrpap1 (Alpha-2-macroglobulin receptor-associated protein): listed by OmniPath ligrecextra; stimulation; PMID 1374383, 20030366, 10747918, 33961781, 16938309, 1718973, 14596620, 11735425, 17326667, 16101684
Ltf (Lactotransferrin): listed by OmniPath ligrecextra; stimulation; PMID 15178744, 1464627
M0QWP1: listed by OmniPath ligrecextra; PMID 32196115
Mdk (Midkine): listed by OmniPath ligrecextra; PMID 10772929, 28356350, 16713569
Mmp13 (Collagenase 3): listed by OmniPath ligrecextra; stimulation; PMID 10514495
Mmp9 (Matrix metalloproteinase-9): listed by OmniPath ligrecextra; stimulation; PMID 11279011
Plau (Urokinase-type plasminogen activator): listed by OmniPath ligrecextra; stimulation; PMID 11560943, 10896774
Psap (Prosaposin): listed by OmniPath ligrecextra; stimulation; PMID 9707421
Q80YQ1: listed by OmniPath ligrecextra; PMID 7775583, 14991768, 9045712
Q8R3X6: listed by OmniPath ligrecextra
Serpina1a (Alpha-1-antitrypsin 1-1): listed by OmniPath ligrecextra; stimulation; PMID 8626456, 15131125
Serpina1b (Alpha-1-antitrypsin 1-2): listed by OmniPath ligrecextra; stimulation; PMID 8626456, 15131125
Serpina1d (Alpha-1-antitrypsin 1-4): listed by OmniPath ligrecextra; stimulation; PMID 8626456, 15131125
Serpina1e (Alpha-1-antitrypsin 1-5): listed by OmniPath ligrecextra; stimulation; PMID 8626456, 15131125
Serpinc1 (Antithrombin-III): listed by OmniPath ligrecextra; stimulation; PMID 8626456, 14596620
Serpine2 (Glia-derived nexin): listed by OmniPath ligrecextra; stimulation; PMID 14596620
Serping1 (Plasma protease C1 inhibitor): listed by OmniPath ligrecextra; stimulation; PMID 9388254
Tfpi (Tissue factor pathway inhibitor): listed by OmniPath ligrecextra; stimulation; PMID 8824219
Wnt3a (Protein Wnt-3a): listed by OmniPath ligrecextra; PMID 14739301

Receptor: A0A0R4J0I9